Pathway figure: mTOR may be a central signaling pathway for coordinating multiple mechanisms of epileptogenesis due to diverse causes of epilepsy
Paper: Mammalian Target of Rapamycin (mTOR) Inhibition as a Potential Antiepileptogenic Therapy: From Tuberous Sclerosis to Common Acquired Epilepsies. Michael Wong. Epilepsia. ;51(1):27-36. PMC3022513, F2

Caption: mTOR may be a central signaling pathway for coordinating multiple mechanisms of epileptogenesis due to diverse causes of epilepsy. The mTOR signaling pathway may be abnormally activated by a variety of genetic defects or acquired injuries, including upstream TSC or PTEN gene mutations, status epilepticus, or traumatic brain injury. In turn, mTOR hyperactivation may trigger multiple downstream mechanisms of epileptogenesis via regulation of protein synthesis and other cellular processes, such as expression of ion channels, apoptosis, autophagy, axonal sprouting, and neurogenesis. Inhibition of mTOR by rapamycin may represent an effective treatment for preventing epileptogenesis in many types of epilepsy involving abnormal mTOR activation.
